Pathway figure: Genome evolution in the allotetraploid frog Xenopus laevis
Paper: Genome evolution in the allotetraploid frog Xenopus laevis. Adam M. Session, et al. Nature. 2016 Oct 20;538(7625):336-343. PMC5313049, F9
Automatic matches of the figure's words to Homo sapiens gene names (unchecked): GSK3B, TEAD4, LATS2, MAP4K4, WNT4, WNT1, WNT2, GSK3A, FZD8, FZD9, CDKL3, CDK17, MOB1B, FZD4, CDK16, FZD7, FZD1, APC, FZD6, TEAD1, SCRIB, FEZF2, AXIN2, WNT8B, TEF, CDKN1B, CDKN2B, CDKN2C, CDKN2D, CEND1, WNT3, WNT5A, WNT6, WNT7A, WNT7B, UBE2C, AURKB, WNT16, FZD3, CDK6, CDK7, CDK9, CDK19, CDK20, CDKL4, WNT3A, YAP1, AXIN1, CTNNB1, MOB1A, STK3, NF2, PLK1, IMPDH1, SAV1, CDK10, CDK13, CDKL1, CDKL2, CRB3, EDA, CAPZA1, MST1, CCNA1, CCNA2, CCNB1, CCNB2, CCNB3, CCND2, COX7C, CRB2, CDC20, CDK1, FAM50A, FZD5, WNT10B, WNT11, WNT2B, WNT9A, WNT9B, WNT10A, WNT5B, CCNH, CDK2, CDC25A, CDK11B, CDK15, CDK18, CDK12, CDK14, CDC25C, CDKL5, CDK11A, CCNE1, CDK5, FZD2, CDK4, CDC25B, CDK3, CDK8, FZD10, WNT8A

Caption: Wnt pathway. Left panel: Several key components of the canonical Wnt pathway in the X. laevis genome. The numbers in brackets show the number of paralogs. Components that have homeologous pair of genes or singleton are shown in blue and red, respectively. Each (Wnt:21 genes, LRP:2 genes, Fzd:10 genes, Dvl:3 genes, Frat(GBP):1 gene, GSK3:2 genes, Axin:2 genes, bcatenin: 1 gene, APC: 2 genes, TCF/LEF:4 genes) were classified into 4 groups according to subcellular localization, and the number of singleton and homeolog retained genes is shown by pie charts. Right panel: Syntenies around four singleton genes.Cell cycle. Upper right panel: Diagram of the cell cycle and regulatory proteins critical to each phase. Cyclin H (CcnH) and Cdk7 constitute Cdk-activating kinase (CAK), a key factor required for activation of all Cdks. Genes encoding Cyclin H and Cdk7 (red), but not other regulators (blue), became singletons. Upper left panel: Pie charts show the numbers of homeologous pairs (blue) and singletons (red) in each functional category as indicated. Lower left panel: Syntenies of ccnh and cdk7 loci in X. tropicalis and X. laevis. Abbreviations for species and chromosome numbers: X. tropicalis (XTR1), X. laevis (XLA1L and XLA1S). Lower right table: Individual genes used for drawing the pie charts are shown in the table.Hippo pathway. Upper panel: Hippo pathway components and retention of their homeologous gene pairs. All genes for Hippo pathway components as indicated were identified in the whole genome of X. laevis. Blue icons indicate that both of the homeologous genes are expressed in normal development and adult organs. The red icon, Taz, indicates a singleton. Yap is interchangeable with Taz in most cases, but TAZ, but not YAP, serves as a mediator of Wnt signaling (broken line). Pie charts show the numbers of homeolog pairs (blue) and singleton (red) in each category of Hippo pathway components classified according to subcellular localization. Lower panel: Comparative analysis of syntenies around the taz gene. X. tropicalis scaffold247 is not incorporated into the chromosome-scale assembly (v9) and hence its chromosomal location is not known yet. The p arm termini of XLA8L and XLA8S are on the left.
